O-antigen biosynthesis locus of Escherichia coli (PUL0173)
==========================================================

Experimentally studied polysaccharide utilization locus (dbCAN-PUL).
Substrate: O-antigen
Direction: biosynthesis
Organism: Escherichia coli
Genome: AB812065, 1-21325
Loci: 
Evidence: sequence homology analysis, NMR, sugar utilization assay
PMID: 27177202
CAZyme families: GT4,GT4,GT2
Paper: Structure and gene cluster of the O-antigen of Escherichia coli O156 containing a pyruvic acid acetal. 27177202, Carbohydr Res. 2016 Jul 22;430:24-28. doi: 10.1016/j.carres.2016.04.025. Epub 2016 Apr 29.

The lipopolysaccharide of Escherichia coli O156 was degraded under mild acidic and alkaline conditions and the resulting polysaccharides were studied by sugar analysis and (1)H and (13)C NMR spectroscopy. The following structure of the pentasaccharide repeating unit of the O-polysaccharide was established: where Rpyr indicates R-configurated pyruvic acid acetal. Minor O-acetyl groups also were present and tentatively localized on the Gal residues. The gene cluster for biosynthesis of the O-antigen of E. coli O156 was analyzed and shown to be consistent with the O-polysaccharide structure.

Genes in order:

wcaM, 1-724 (+)
galF, 887-1792 (+)
transposase, 2179-2661 (+)
galF, 2697-3692 (+)
wzx, 3956-5095 (+): CAZyme, GT4
wzx, 5109-6071 (+)
wzx, 6122-7363 (+)
wzy, 7373-8578 (+): CAZyme, GT4
wzy, 8550-9257 (+)
wzy, 9254-10333 (+)
gmd, 10334-11452 (+)
fcl, 11456-12421 (+)
gmm, 12424-12885 (+): signal transduction protein, NUDIX
manC, 12891-14297 (+): CAZyme, GT2 + GT2_Glycos_transf_2
manC, 14297-15043 (+)
manB, 15049-16473 (+)
gnd, 16670-18076 (+)
ugd, 18324-19490 (+)
wzz, 19580-20617 (+)
hisI, 20714-21325 (-)